Target: SIRT7
Organism: Homo sapiens
Identifier: Q9NRC8
Protein name: NAD-dependent protein deacetylase sirtuin-7

Regulation collected from pathway and interaction resources:
1. PRKAA1 (5'-AMP-activated protein kinase catalytic subunit alpha-1) inhibits SIRT7 [PhosphoSite, SIGNOR; PMID 27511885]
2. PRKAA1+PRKAA2+PRKAB1+PRKAB2+PRKAG1+PRKAG2+PRKAG3 complex inhibits SIRT7 [SIGNOR; PMID 27511885]
3. PRMT6 (Protein arginine N-methyltransferase 6) inhibits SIRT7 [SIGNOR; PMID 30420520]
4. PSME3 (Proteasome activator complex subunit 3) inhibits SIRT7 [SIGNOR; PMID 27511885]
5. Signalling regulators without a cited paper, each acts on SIRT7: ATR [PhosphoSite]
6. hsa-miR-125b targets the mRNA of SIRT7 [miRTarBase, ncRDeathDB; PMID 23079745, 26770454, 24396870, 24512851]
7. hsa-miR-125b-1-3p targets the mRNA of SIRT7 [ncRDeathDB; PMID 24396870, 24512851]
8. hsa-miR-125b-2* targets the mRNA of SIRT7 [ncRDeathDB; PMID 24396870, 24512851]
9. hsa-miR-125a targets the mRNA of SIRT7 [miRTarBase; PMID 23079745]
10. hsa-miR-17-5p targets the mRNA of SIRT7 [miRTarBase; PMID 32442343]
11. hsa-miR-34a targets the mRNA of SIRT7 [miRTarBase; PMID 25860861]
12. Small molecules without a cited paper, each acts on SIRT7: 6918837 [CancerDrugsDB]
13. Phosphorylation at Ser134 by ATR [PhosphoSite]
14. Phosphorylation at Ser136 by ATR [PhosphoSite]
15. Phosphorylation at Thr153 by PRKAG2 [PhosphoSite, SIGNOR; PMID 27511885]; PRKAG1 [PhosphoSite, SIGNOR; PMID 27511885]; PRKAG3 [PhosphoSite, SIGNOR; PMID 27511885]; PRKAA1 [PhosphoSite, SIGNOR; PMID 27511885]; PRKAB1 [PhosphoSite, SIGNOR; PMID 27511885]; PRKAB2 [PhosphoSite, SIGNOR; PMID 27511885]; PRKAA2 [PhosphoSite, SIGNOR; PMID 27511885]
16. Methylation at Arg388 by PRMT6 [SIGNOR; PMID 30420520]
17. Binding partners, no direction known: MAGED1 [HPRD, SPIKE; PMID 16169070, 16713569]

Intercellular roles and location: intracellular, receptor